Curated chemical-gene interactions, Comparative Toxicogenomics Database
Organism: Cricetinae

The compound results in increased expression of mRNA:
- DDIT3 (PMID 12730611)

Compound: Nabumetone (MeSH D000077430)
